Pathway figure: Metabolic network of reactions contributing to triacylglycerol (TAG) synthesis in oilseeds
Paper: The biochemistry of headgroup exchange during triacylglycerol synthesis in canola. Shuangyi Bai, et al. Plant J. ;103(1):83-94. PMC7605783, Figure 1

Caption: See text for details of pathway possibilities. The symmetrical phosphatidylcholine:diacylglycerol cholinephosphotransferase (PDCT) reaction that is the subject of this paper is shown by the double-headed red arrow. Abbreviations: CPT, cholinephosphotransferase; DAG, diacylglycerol; DGAT, diacylglycerol acyltransferase; FAD, fatty acid desaturase; FAS, fatty acid synthase; G3P, glycerol-3-phosphate; GPAT, G3P acyltransferase; LACS, long-chain acyl-CoA synthetase; LPA, lysophosphatidic acid; LPC, lysophosphatidylcholine; LPAT, lysophosphatidic acid acyltransferase; LPCAT, LPC acyltransferase; PA, phosphatidic acid; PAP, PA phosphatase; PC, phosphatidylcholine; PDAT, phospholipid:diacylglycerol acyltransferase; PDCT, phosphatidylcholine:diacylglycerol cholinephosphotransferase; PLA, phospholipase A; PLC, phospholipase C; PLD, phospholipase D; PUFA, polyunsaturated fatty acid.
